dolichol and dolichyl phosphate biosynthesis

Organism: Arabidopsis thaliana
Source: AraCyc PMN 17

Reaction steps:
1. (2E,6E)-farnesyl pyrophosphate + n isopentenyl pyrophosphate => a di-trans, poly-cis-polyisoprenyl diphosphate + n pyrophosphate (EC 2.5.1.87; RXN-11963)
   enzyme: ditrans,polycis-polyprenyl diphosphate synthase [(2E,6E)-farnesyl diphosphate specific], encoded by AT2G23410, AT5G58782, AT5G58784, AT5G58770, AT2G23400
   enzyme: Dehydrodolichyl pyrophosphate synthase 6, encoded by AT2G17570
   enzyme: Dehydrodolichyl pyrophosphate synthase 3, encoded by AT5G58780; evidence: PMID 22883514. Note: In addition to dolichols as glycosyl carrier lipids, seed plants have abundant polyprenols. However, the physiological significance of these polyprenols has not been elucidated because of limited information regarding cis-prenyltransferases (cPTs) which catalyze the formation of the structural backbone of Z,E-mixed polyisoprenoids. In the comprehensive identification and characterization of cPT homologues from Arabidopsis thaliana, AtHEPS was identified as a novel cis,trans-mixed heptaprenyl diphosphate synthase. AtHEPS heterologously expressed in Escherichia coli catalyzed the formation of C(35) polyisoprenoid as a major product, independent of the chain lengths of all-trans allylic primer substrates. Kinetic analyses revealed that farnesyl diphosphate was the most favorable for AtHEPS among the allylic substrates tested suggesting that AtHEPS was responsible for the formation of C(35) betulaprenol. AtHEPS partially suppressed the phenotypes of a yeast cPT mutant deficient in the biosynthesis of dolichols. Moreover, in A. thaliana cells, subcellular localization of AtHEPS on the endoplasmic reticulum was shown by using green fluorescent protein fused proteins. However, a cold-stress-inducible expression of AtHEPS suggested that AtHEPS and its product might function in response to abiotic stresses rather than in cell maintenance as a glycosyl carrier lipid on the endoplasmic reticulum [PMID 22883514].
2. a di-trans, poly-cis-polyisoprenyl diphosphate + H2O => a di-trans, poly-cis-polyprenol + pyrophosphate (EC 3.1.4; RXN-9970)
   no enzyme is linked to this step in the database
3. a di-trans, poly-cis-polyprenol + NAD(P)+ <=> a di-trans, poly-cis-polyprenal + NAD(P)H + H+ (EC 1.1.1.441; RXN-24567)
   enzyme: polyprenol dehydrogenase [NAD(P)H], encoded by AT5G15940, AT5G04070
4. a di-trans, poly-cis-polyprenal + NADPH + H+ => a dolichal + NADP+ (EC 1.3.1.94; RXN-9971)
   enzyme: polyprenal reductase, encoded by AT1G72590, AT2G16530, AT3G43840
5. a dolichal + NAD(P)H + H+ <=> a dolichol + NAD(P)+ (EC 1.1.1.441; RXN-24568)
   enzyme: polyprenol dehydrogenase [NAD(P)H], encoded by AT5G15940, AT5G04070
6. a dolichol + CTP => a dolichyl phosphate + H+ + CDP (EC 2.7.1.108; DOLICHOL-KINASE-RXN)
   enzyme: dolichol kinase, encoded by AT3G45040

Genes (13): CPT, cPT6, AT5G58784, cPT4, AT2G23400, cPT1, cPT5, AT5G15940, AT5G04070, AT1G72590, AT2G16530, AT3G43840, AT3G45040

Identifier: PWY-6129
Pathway class: Fatty Acid and Lipid Biosynthesis
Linked pathways: (2E,6E)-farnesyl pyrophosphate -> trans, trans-farnesyl pyrophosphate biosynthesis; a dolichyl phosphate -> protein N-glycosylation initial phase (eukaryotic)
